MNXR184256: reaction in the MetaNetX namespace

Reaction: 1-Alkyl-2-acyl-glycerol-3-phosphate + H2O = 1-Alkyl-2-acyl-glycerol + phosphate
Mass and charge balanced.
Compounds:
- 1-Alkyl-2-acyl-glycerol-3-phosphate (MNXM744240; seedM:cpd36459), C5H7O7P*2, charge -2, SMILES [*]COC[C@H](COP(=O)([O-])[O-])OC([*])=O
- H2O (WATER; mnx:WATER), H2O, charge 0, SMILES [H]O[H]
- 1-Alkyl-2-acyl-glycerol (MNXM744251; seedM:cpd36538), C5H8O4*2, charge 0, SMILES [*]COC[C@H](CO)OC([*])=O
- phosphate (MNXM9; chebi:43474), HO4P, charge -2, SMILES [H]OP(=O)([O-])[O-]

The same reaction in each source database:
- ModelSEED rxn41803: H2O + 1-Alkyl-2-acyl-glycerol-3-phosphate = Phosphate + 1-Alkyl-2-acyl-glycerol
